MNXR123094: beta-fructofuranosidase

Reaction: beta-D-fructose (MNXM1364098) + Glycosides (MNXM55409) = a beta-D-fructofuranoside (MNXM736099) + H2O (WATER)
Not balanced or not checked.
EC numbers: 3.2.1.26 (beta-fructofuranosidase)

The same reaction in each source database:
- MetaCyc RXN-9985: a beta-D-fructofuranoside + H2O => beta-D-fructofuranose + a glycoside
